Organism: Homo sapiens

Complexes listed under this subunit:
- AMPK complex, alpha2-beta1-gamma2 variant: PRKAA2, PRKAG2, [this subunit] [ComplexPortal; PMID 30423971, 25412657, 14755292]
- AMPK complex, alpha2-beta1-gamma3 variant: PRKAA2, PRKAG3, [this subunit] [ComplexPortal; PMID 30423971, 25412657, 14755292]
- AMPK complex, alpha2-beta1-gamma1 variant: PRKAG1 x2, PRKAA2 x2, [this subunit] x2 [ComplexPortal, PDB; PMID 30423971, 14755292; PDB:4cfe, PDB:5iso, PDB:8bik, PDB:4zhx, PDB:6b1u, PDB:4cff, PDB:5ezv, PDB:7myj]

Subunit: PRKAB1